Transport, Mitochondrial in Saccharomyces cerevisiae
Subsystem of Herrgård2008_MetabolicNetwork_Yeast (BioModels MODEL0072364382), a genome-scale metabolic model of Saccharomyces cerevisiae. It holds 122 reactions.

reaction | equation | compartment | EC | gene rule | PMID
5: 2-Dehydro-3-deoxy-D-arabino-heptonate7-phohsphate mitochondrial transport via diffusion | 2-Dehydro-3-deoxy-D-arabino-heptonate 7-phosphate [cytoplasm] <=> 2-Dehydro-3-deoxy-D-arabino-heptonate 7-phosphate [mitochondrion] | several | - | - | -
6: 2-Dehydropantoate mitochondrial transport | 2-Dehydropantoate [cytoplasm] <=> 2-Dehydropantoate [mitochondrion] | several | - | - | -
16: 2-Methylbutanal transport (mitochondrial) | 2-methylbutyraldehyde [cytoplasm] <=> 2-methylbutyraldehyde [mitochondrion] | several | - | - | -
18: 2-methyl-1-butanol transport (mitochondrial) | 2-methyl-1-butanol [cytoplasm] <=> 2-methyl-1-butanol [mitochondrion] | several | - | - | -
20: 2-methylpropanal transport (mitochondrial) | 2-methylpropanal [cytoplasm] <=> 2-methylpropanal [mitochondrion] | several | - | - | -
21: 2obut transporter (mitochondrial) | 2-Oxobutanoate [cytoplasm] <=> 2-Oxobutanoate [mitochondrion] | several | - | - | -
24: 2-phenylethanol transport, mitochondrial | 2-phenylethanol [mitochondrion] <=> 2-phenylethanol [cytoplasm] | several | - | - | -
27: 3-(4-hydroxyphenyl)pyruvate mitochondrial transport via proton symport | 3-(4-Hydroxyphenyl)pyruvate [cytoplasm] + H+ [cytoplasm] <=> 3-(4-Hydroxyphenyl)pyruvate [mitochondrion] + H+ [mitochondrion] | several | - | - | -
30: 2-Isopropylmalate transport, diffusion, mitochondrial | 3-Carboxy-3-hydroxy-4-methylpentanoate [cytoplasm] <=> 3-Carboxy-3-hydroxy-4-methylpentanoate [mitochondrion] | several | - | - | -
31: 3-Carboxy-4-methyl-2-oxopentanoate transport, diffusion, mitochondrial | 3-Carboxy-4-methyl-2-oxopentanoate [cytoplasm] <=> 3-Carboxy-4-methyl-2-oxopentanoate [mitochondrion] | several | - | - | -
33: 3-Hexaprenyl-4,5-dihydroxybenzoate transport, mitochondrial | 3-Hexaprenyl-4,5-dihydroxybenzoate [cytoplasm] <=> 3-Hexaprenyl-4,5-dihydroxybenzoate [mitochondrion] | several | - | - | 11583838
39: 3-methylbutanal transport (mitochondrial) | 3-Methylbutanal [cytoplasm] <=> 3-Methylbutanal [mitochondrion] | several | - | - | -
41: 3-methyl-2-oxobutanoate transport, diffusion, mitochondrial | 3-Methyl-2-oxobutanoate [cytoplasm] <=> 3-Methyl-2-oxobutanoate [mitochondrion] | several | - | - | -
44: 3-Methyl-2-oxopentanoate transport, diffusion, mitochondrial | (S)-3-Methyl-2-oxopentanoate [cytoplasm] <=> (S)-3-Methyl-2-oxopentanoate [mitochondrion] | several | - | - | -
46: 3-Octaprenyl-4-hydroxybenzoate mitochondrial transport | 3-Hexaprenyl-4-hydroxybenzoate [cytoplasm] <=> 3-Hexaprenyl-4-hydroxybenzoate [mitochondrion] | several | - | - | -
47: 4-aminobutanal mitochondrial transport via diffusion | 4-Aminobutanal [cytoplasm] <=> 4-Aminobutanal [mitochondrion] | several | - | - | -
48: 4-aminobutanoate mitochondrial transport via diffusion | 4-Aminobutanoate [cytoplasm] <=> 4-Aminobutanoate [mitochondrion] | several | - | - | -
50: 4-Aminobenzoate mitochondrial transport via diffusion | 4-Aminobenzoate [cytoplasm] <=> 4-Aminobenzoate [mitochondrion] | several | - | - | -
51: 4-hydroxy-2-oxoglutarate mitochondrial transport via diffusion | 4-Hydroxy-2-oxoglutarate [cytoplasm] <=> 4-Hydroxy-2-oxoglutarate [mitochondrion] | several | - | - | -
55: 4-Hydroxybenzoate mitochondrial transport | 4-Hydroxybenzoate [cytoplasm] <=> 4-Hydroxybenzoate [mitochondrion] | several | - | - | -
57: trans-4-hydroxy-L-proline mitochondrial transport via diffusion | trans-4-Hydroxy-L-proline [cytoplasm] <=> trans-4-Hydroxy-L-proline [mitochondrion] | several | - | - | -
61: 5-Aminolevulinate mitochondrial transport | 5-Amino-4-oxopentanoate [cytoplasm] <=> 5-Amino-4-oxopentanoate [mitochondrion] | several | - | - | -
83: acetaldehyde mitochondrial diffusion | Acetaldehyde [mitochondrion] <=> Acetaldehyde [cytoplasm] | several | - | - | -
114: O-acetylcarnintine transport into mitochondria via diffusion | O-Acetylcarnitine [cytoplasm] <=> O-Acetylcarnitine [mitochondrion] | several | - | - | -
341: carnithine-acetylcarnithine carrier, mitochondrial | O-Acetylcarnitine [cytoplasm] + L-Carnitine [mitochondrion] <=> L-Carnitine [cytoplasm] + O-Acetylcarnitine [mitochondrion] | several | - | - | -
344: L-carnitine transport out of mitochondria via diffusion | L-Carnitine [mitochondrion] <=> L-Carnitine [cytoplasm] | several | - | - | -
120: acetate transport, mitochondrial | Acetate [cytoplasm] <=> Acetate [mitochondrion] | several | - | - | -
128: adenine transport, mitochondria | Adenine [cytoplasm] <=> Adenine [mitochondrion] | several | - | - | -
147: S-adenosyl-L-homocysteine transport, mitochondrial | S-Adenosyl-L-homocysteine [cytoplasm] <=> S-Adenosyl-L-homocysteine [mitochondrion] | several | - | - | -
166: Alanine transport from mitochondia to cytoplasm | L-Alanine [mitochondrion] <=> L-Alanine [cytoplasm] | several | - | - | -
201: S-Adenosyl-L-methionine transport, mitochondrial | S-Adenosyl-L-methionine [cytoplasm] <=> S-Adenosyl-L-methionine [mitochondrion] | several | - | - | 14609944
224: arginine mitochondrial transport via proton symport | L-Arginine [cytoplasm] + H+ [cytoplasm] <=> L-Arginine [mitochondrion] + H+ [mitochondrion] | several | - | - | -
234: asparagine mitochondrial transport via proton transport | L-Asparagine [cytoplasm] + H+ [cytoplasm] <=> L-Asparagine [mitochondrion] + H+ [mitochondrion] | several | - | - | -
265: ADP/ATP transporter, mitochondrial | ADP [cytoplasm] + H+ [cytoplasm] + ATP [mitochondrion] <=> ATP [cytoplasm] + ADP [mitochondrion] + H+ [mitochondrion] | several | - | - | -
326: citrate transport, mitochondrial | Citrate [cytoplasm] + Phosphoenolpyruvate [mitochondrion] <=> Phosphoenolpyruvate [cytoplasm] + Citrate [mitochondrion] | several | - | - | -
324: citrate transport, mitochondrial | Citrate [cytoplasm] + L-Malate [mitochondrion] <=> L-Malate [cytoplasm] + Citrate [mitochondrion] | several | - | - | -
846: malate transport, mitochondrial | L-Malate [cytoplasm] + Phosphate [mitochondrion] <=> Phosphate [cytoplasm] + L-Malate [mitochondrion] | several | - | - | -
1414: citrate transport, mitochondrial | Citrate [cytoplasm] + L-Malate [mitochondrion] <=> L-Malate [cytoplasm] + Citrate [mitochondrion] | several | - | - | -
327: citrate transport, mitochondrial | Citrate [cytoplasm] + Isocitrate [mitochondrion] <=> Isocitrate [cytoplasm] + Citrate [mitochondrion] | several | - | - | -
332: CO2 transport (diffusion), mitochondrial | CO2 [cytoplasm] <=> CO2 [mitochondrion] | several | - | - | -
337: CoA transporter (mitochondrial) | CoA [cytoplasm] <=> CoA [mitochondrion] | several | - | - | 11158296
355: CTP/CMP antiport | CTP [cytoplasm] + 2 H+ [cytoplasm] + CMP [mitochondrion] <=> CMP [cytoplasm] + CTP [mitochondrion] + 2 H+ [mitochondrion] | several | - | - | 16194150
374: D-lactate transport, mitochondrial | H+ [cytoplasm] + D-Lactate [cytoplasm] <=> H+ [mitochondrion] + D-Lactate [mitochondrion] | several | - | - | 14871487
373: D-lactate/pyruvate antiport, mitochondrial | D-Lactate [cytoplasm] + Pyruvate [mitochondrion] <=> Pyruvate [cytoplasm] + D-Lactate [mitochondrion] | several | - | - | 14871487
1123: pyruvate mitochondrial transport via proton symport | H+ [cytoplasm] + Pyruvate [cytoplasm] <=> H+ [mitochondrion] + Pyruvate [mitochondrion] | several | - | - | -
400: dihydroxyacetone phosphate transport, mitochondrial | Dihydroxyacetone phosphate [mitochondrion] <=> Dihydroxyacetone phosphate [cytoplasm] | several | - | - | -
404: dihydrofolate mitochondrial transport | 7,8-Dihydrofolate [cytoplasm] <=> 7,8-Dihydrofolate [mitochondrion] | several | - | - | -
406: dhnpt mitochondrial transport | Dihydroneopterin [cytoplasm] <=> Dihydroneopterin [mitochondrion] | several | - | - | -
412: Dihydropteroate mitochondrial transport via diffusion | Dihydropteroate [cytoplasm] <=> Dihydropteroate [mitochondrion] | several | - | - | -
443: L-erythro-4-hydroxyglutamate mitochondrial transport via diffusion | L-erythro-4-Hydroxyglutamate [cytoplasm] <=> L-erythro-4-Hydroxyglutamate [mitochondrion] | several | - | - | -
445: D-erythrose 4-phosphate mtiochondrial transport via diffusion | D-Erythrose 4-phosphate [cytoplasm] <=> D-Erythrose 4-phosphate [mitochondrion] | several | - | - | -
466: ethanol transport to mitochondria (diffusion) | Ethanol [cytoplasm] <=> Ethanol [mitochondrion] | several | - | - | -
469: fatty-acyl-ACP mitochondrial transport | Dodecanoyl-ACP (n-C12:0ACP) [mitochondrion] <=> Dodecanoyl-ACP (n-C12:0ACP) [cytoplasm] | several | - | - | -
472: fatty-acyl-ACP mitochondrial transport | Myristoyl-ACP (n-C14:0ACP) [mitochondrion] <=> Myristoyl-ACP (n-C14:0ACP) [cytoplasm] | several | - | - | -
476: fatty-acyl-ACP mitochondrial transport | cis-tetradec-7-enoyl-[acyl-carrier protein] (n-C14:1) [mitochondrion] <=> cis-tetradec-7-enoyl-[acyl-carrier protein] (n-C14:1) [cytoplasm] | several | - | - | -
480: fatty-acyl-ACP mitochondrial transport | Palmitoyl-ACP (n-C16:0ACP) [mitochondrion] <=> Palmitoyl-ACP (n-C16:0ACP) [cytoplasm] | several | - | - | -
484: fatty-acyl-ACP mitochondrial transport | cis-hexadec-9-enoyl-[acyl-carrier protein] (n-C16:1) [mitochondrion] <=> cis-hexadec-9-enoyl-[acyl-carrier protein] (n-C16:1) [cytoplasm] | several | - | - | -
488: fatty-acyl-ACP mitochondrial transport | Octadecanoyl-ACP (n-C18:0ACP) [mitochondrion] <=> Octadecanoyl-ACP (n-C18:0ACP) [cytoplasm] | several | - | - | -
491: fatty-acyl-ACP mitochondrial transport | cis-octadec-11-enoyl-[acyl-carrier protein] (n-C18:1) [mitochondrion] <=> cis-octadec-11-enoyl-[acyl-carrier protein] (n-C18:1) [cytoplasm] | several | - | - | -
494: fatty-acyl-ACP mitochondrial transport | Octadecynoyl-ACP (n-C18:2ACP) [mitochondrion] <=> Octadecynoyl-ACP (n-C18:2ACP) [cytoplasm] | several | - | - | -
515: FAD/FMN antiport | FAD [cytoplasm] + FMN [mitochondrion] <=> FMN [cytoplasm] + FAD [mitochondrion] | several | - | - | -
575: formate mitochondrial transport | Formate [mitochondrion] <=> Formate [cytoplasm] | several | - | - | -
578: farnesyl diphosphate transport (mitochondrial) | Farnesyl diphosphate [cytoplasm] <=> Farnesyl diphosphate [mitochondrion] | several | - | - | -
621: glycoaldehyde mitochondrial transport | Glycolaldehyde [cytoplasm] <=> Glycolaldehyde [mitochondrion] | several | - | - | -
664: L-glutamate transport into mitochondria via hydroxide ion antiport | L-Glutamate [cytoplasm] + hydroxide ion [mitochondrion] <=> hydroxide ion [cytoplasm] + L-Glutamate [mitochondrion] | several | - | - | -
1040: phosphate transport via hydroxide ion symport, mitochondrial | Phosphate [cytoplasm] + hydroxide ion [mitochondrion] <=> hydroxide ion [cytoplasm] + Phosphate [mitochondrion] | several | - | - | -
239: Aspartate-glutamate transporter | L-Glutamate [cytoplasm] + L-Aspartate [mitochondrion] <=> L-Aspartate [cytoplasm] + L-Glutamate [mitochondrion] | several | - | - | 14622413
248: aspartate mitochondrial transport via proton symport | L-Aspartate [cytoplasm] + H+ [cytoplasm] <=> L-Aspartate [mitochondrion] + H+ [mitochondrion] | several | - | - | 14622413
666: Glutamate transport (uniporter), mitochondrial | L-Glutamate [cytoplasm] <=> L-Glutamate [mitochondrion] | several | - | - | 14622413
670: glycerol-3-phosphate shuttle | Glycerol 3-phosphate [cytoplasm] <=> Glycerol 3-phosphate [mitochondrion] | several | - | - | -
680: glycine mitochondrial transport via proton symport | Glycine [cytoplasm] + H+ [cytoplasm] <=> Glycine [mitochondrion] + H+ [mitochondrion] | several | - | - | -
689: guanosine mitochondrial transport via proton symport | Guanosine [cytoplasm] + H+ [cytoplasm] <=> Guanosine [mitochondrion] + H+ [mitochondrion] | several | - | - | -
702: GTP/GDP translocase, mitochondrial (electroneutral) | GTP [cytoplasm] + H+ [cytoplasm] + GDP [mitochondrion] <=> GDP [cytoplasm] + GTP [mitochondrion] + H+ [mitochondrion] | several | - | - | 14998997
706: guanine mitochondrial transport via diffusion | Guanine [cytoplasm] <=> Guanine [mitochondrion] | several | - | - | -
710: H2O transport, mitochondrial | H2O [cytoplasm] <=> H2O [mitochondrion] | several | - | - | -
739: all-trans-hexaprenyl diphosphate transport, mitochondrial | all-trans-Hexaprenyl diphosphate [cytoplasm] <=> all-trans-Hexaprenyl diphosphate [mitochondrion] | several | - | - | -
746: histidine mitochondrial transport via proton symport | H+ [mitochondrion] + L-Histidine [mitochondrion] <=> H+ [cytoplasm] + L-Histidine [cytoplasm] | several | - | - | -
754: Hydroxymethylglutaryl-CoA mitochondrial transport | Hydroxymethylglutaryl-CoA [cytoplasm] <=> Hydroxymethylglutaryl-CoA [mitochondrion] | several | - | - | -
771: isoamyl alcohol transport (mitochondrial) | Isoamyl alcohol [cytoplasm] <=> Isoamyl alcohol [mitochondrion] | several | - | - | -
774: isobutyl alcohol transport (mitochondrial) | isobutyl alcohol [cytoplasm] <=> isobutyl alcohol [mitochondrion] | several | - | - | -
781: indole-3-acetaldehyde mitochondrial transport via diffusion | Indole-3-acetaldehyde [cytoplasm] <=> Indole-3-acetaldehyde [mitochondrion] | several | - | - | -
792: Isoleucine transport from mitochondria to cytosol | L-Isoleucine [mitochondrion] <=> L-Isoleucine [cytoplasm] | several | - | - | -
795: indole-3-acetate mitochondrial transport via diffusion | Indole-3-acetate [cytoplasm] <=> Indole-3-acetate [mitochondrion] | several | - | - | -
797: Tryptophol transport (mitochondrial) | Indole-3-ethanol [cytoplasm] <=> Indole-3-ethanol [mitochondrion] | several | - | - | -
803: Isopentenyl diphosphate transport, mitochondrial | Isopentenyl diphosphate [cytoplasm] <=> Isopentenyl diphosphate [mitochondrion] | several | - | - | 11583838
817: L-lactate transport, mitochondrial | H+ [cytoplasm] + L-Lactate [cytoplasm] <=> H+ [mitochondrion] + L-Lactate [mitochondrion] | several | - | - | -
836: Lysine mitochondrial transport via proton symport | H+ [cytoplasm] + L-Lysine [cytoplasm] <=> H+ [mitochondrion] + L-Lysine [mitochondrion] | several | - | - | -
869: methionine mitochondrial transport via proton symport | H+ [mitochondrion] + L-Methionine [mitochondrion] <=> H+ [cytoplasm] + L-Methionine [cytoplasm] | several | - | - | -
935: NH3 mitochondrial transport | Ammonium [cytoplasm] <=> Ammonium [mitochondrion] | several | - | - | -
941: NMN mitochondrial transport via proton symport | H+ [cytoplasm] + NMN [cytoplasm] <=> H+ [mitochondrion] + NMN [mitochondrion] | several | - | - | -
968: O2 transport (diffusion) | O2 [cytoplasm] <=> O2 [mitochondrion] | several | - | - | -
970: oxaloacetate transport, mitochondrial | H+ [cytoplasm] + Oxaloacetate [cytoplasm] <=> H+ [mitochondrion] + Oxaloacetate [mitochondrion] | several | - | - | -
989: ornithine mitochondrial transport via proton antiport | H+ [cytoplasm] + Ornithine [mitochondrion] <=> Ornithine [cytoplasm] + H+ [mitochondrion] | several | - | - | -
996: Phenylacetaldehyde transport (mitochondrial) | Phenylacetaldehyde [cytoplasm] <=> Phenylacetaldehyde [mitochondrion] | several | - | - | -
997: panthetheine 4'-phosphate mitochondrial transport | Pantetheine 4'-phosphate [cytoplasm] <=> Pantetheine 4'-phosphate [mitochondrion] | several | - | - | -
999: pantothenate mitochondrial transport | (R)-Pantoate [cytoplasm] <=> (R)-Pantoate [mitochondrion] | several | - | - | -
1002: Adenosine 3',5'-bisphosphate mitochondrial transport | Adenosine 3',5'-bisphosphate [cytoplasm] <=> Adenosine 3',5'-bisphosphate [mitochondrion] | several | - | - | -
1012: all-trans-Pentaprenyl diphosphate transport, mitochondrial | all-trans-Pentaprenyl diphosphate [cytoplasm] <=> all-trans-Pentaprenyl diphosphate [mitochondrion] | several | - | - | 11583838
1033: Phenylalanine mitochondrial transport via proton symport | H+ [mitochondrion] + L-Phenylalanine [mitochondrion] <=> H+ [cytoplasm] + L-Phenylalanine [cytoplasm] | several | - | - | -
1035: phosphate transporter, mitochondrial | H+ [cytoplasm] + Phosphate [cytoplasm] <=> H+ [mitochondrion] + Phosphate [mitochondrion] | several | - | - | -
1065: protoporphyrinogen IX mitochondrial transport | Protoporphyrinogen IX [cytoplasm] <=> Protoporphyrinogen IX [mitochondrion] | several | - | - | -
1080: L-proline transport, mitochondrial | L-Proline [cytoplasm] <=> L-Proline [mitochondrion] | several | - | - | -
1082: PRPP transport, mitochondrial | 5-Phospho-alpha-D-ribose 1-diphosphate [cytoplasm] <=> 5-Phospho-alpha-D-ribose 1-diphosphate [mitochondrion] | several | - | - | -
1127: Quinolinate mitochondrial transport | Quinolinate [cytoplasm] <=> Quinolinate [mitochondrion] | several | - | - | -
1135: Riboflavin mitochondrial transport | Riboflavin [cytoplasm] <=> Riboflavin [mitochondrion] | several | - | - | -
1167: serine mitochondrial transport via proton symport | H+ [cytoplasm] + L-Serine [cytoplasm] <=> H+ [mitochondrion] + L-Serine [mitochondrion] | several | - | - | -
1220: Thiamine diphosphate transport, mitochondria | Thiamine diphosphate [cytoplasm] <=> Thiamine diphosphate [mitochondrion] | several | - | - | 12411483
1230: threonine mitochondrial transport via proton symport | H+ [cytoplasm] + L-Threonine [cytoplasm] <=> H+ [mitochondrion] + L-Threonine [mitochondrion] | several | - | - | -
1261: tryptophan mitochondrial transport via proton symport | H+ [cytoplasm] + L-Tryptophan [cytoplasm] <=> H+ [mitochondrion] + L-Tryptophan [mitochondrion] | several | - | - | -
1271: tyrosine mitochondrial transport via proton symport | H+ [cytoplasm] + L-Tyrosine [cytoplasm] <=> H+ [mitochondrion] + L-Tyrosine [mitochondrion] | several | - | - | -
1298: UTP/UMP antiport | 2 H+ [cytoplasm] + UTP [cytoplasm] + UMP [mitochondrion] <=> UMP [cytoplasm] + 2 H+ [mitochondrion] + UTP [mitochondrion] | several | - | - | 16194150
1303: Valine mitochondrial transport via proton symport | H+ [cytoplasm] + L-Valine [cytoplasm] <=> H+ [mitochondrion] + L-Valine [mitochondrion] | several | - | - | -
1392: ADP/ATP transporter, mitochondrial | ADP [cytoplasm] + H+ [cytoplasm] + ATP [mitochondrion] <=> ATP [cytoplasm] + ADP [mitochondrion] + H+ [mitochondrion] | several | - | - | -
1393: ADP/ATP transporter, mitochondrial | ADP [cytoplasm] + H+ [cytoplasm] + ATP [mitochondrion] <=> ATP [cytoplasm] + ADP [mitochondrion] + H+ [mitochondrion] | several | - | - | -
22: 2-oxoadipate transport out of mitochondria via diffusion | 2-Oxoadipate [mitochondrion] <=> 2-Oxoadipate [cytoplasm] | several | - | - | -
992: 2-oxoadipate and 2-oxoglutarate transport | 2-Oxoadipate [cytoplasm] + 2-Oxoglutarate [mitochondrion] <=> 2-Oxoglutarate [cytoplasm] + 2-Oxoadipate [mitochondrion] | several | - | - | -
1645: 2-oxoadipate and 2-oxoglutarate transport | 2-Oxoadipate [cytoplasm] + 2-Oxoglutarate [mitochondrion] <=> 2-Oxoglutarate [cytoplasm] + 2-Oxoadipate [mitochondrion] | several | - | - | -
564: iron (II) uptake (mitochondrial) | Fe2+ [cytoplasm] <=> Fe2+ [mitochondrion] | several | - | - | 9660806
566: iron (II) transport | Fe2+ [mitochondrion] <=> Fe2+ [cytoplasm] | several | - | - | 9660806
579: Soluble fumarate reductase | Fumarate + FADH2 <=> FAD + Succinate | cytoplasm | 1.3.1.6 | - | -
1197: succinate transport, mitochondrial | Succinate [cytoplasm] + Phosphate [mitochondrion] <=> Phosphate [cytoplasm] + Succinate [mitochondrion] | several | - | - | -
1201: succinate-fumarate transport, mitochondrial | Succinate [cytoplasm] + Fumarate [mitochondrion] <=> Fumarate [cytoplasm] + Succinate [mitochondrion] | several | - | - | 9395087